Relations of Homo sapiens CNFN in Comparative Toxicogenomics Database, through Pathway Commons
Gene-to-gene relations here were derived automatically, often by joining two papers through a shared chemical. They need not mean that one gene acts on the other.

CNFN has its expression controlled by NOG [PMID 27188386].
CNFN is affected by 2,3,7,8-tetrachlorodibenzodioxine [PMID 23152189, 37788135]; Arsenic [PMID 32525701]; CGP 52608 [PMID 28238834]; Resveratrol [PMID 23557933]; Triton X-100 [PMID 25377654]; atrazine [PMID 22378314]; benzo[a]pyrene [PMID 27901495]; beta-naphthoflavone [PMID 32151702]; cisplatin [PMID 27392435]; diazinon [PMID 22964155]; dorsomorphin [PMID 27188386]; entinostat [PMID 27188386]; genistein [PMID 19371625]; hydroquinone [PMID 31256213]; mercury dibromide [PMID 26272509, 27188386]; methylmercury chloride [PMID 28001369]; nickel atom [PMID 25583101]; p-chloromercuribenzoic acid [PMID 26272509, 27188386]; phenylmercury acetate [PMID 26272509, 27188386]; sodium dodecyl sulfate [PMID 25377654]; sulforaphane [PMID 31838189]; temozolomide [PMID 31758290]; thimerosal [PMID 27188386]; valproic acid [PMID 23179753, 25979313, 27188386, 29154799]; zearalenone [PMID 19371625].
CNFN is in a complex with RORA.